phospholipid remodeling (phosphatidate, yeast)

Organism: Arabidopsis thaliana
Source: AraCyc PMN 17

Reaction steps:
1. 1-oleoyl-sn-glycerol 3-phosphate + oleoyl-CoA => bisoleoyl phosphatidate + coenzyme A (EC 2.3.1.51; RXN-15043)
   no enzyme is linked to this step in the database
   follows step 2
2. bisoleoyl phosphatidate + H2O => 1-oleoyl-sn-glycerol 3-phosphate + oleate + H+ (EC 3.1.1.4; RXN-15068)
   no enzyme is linked to this step in the database

Identifier: PWY-7417
Pathway class: Phospholipid Biosynthesis
References: PMID 14413818, 7871882, 17010666, 17726007, 20332534, 22090344

Summary:
Supporting evidence for this pathway in Arabidopsis thaliana col: This pathway is on the list of Accept-If-Predicted Pathways (AIPP) generated for the COMET project, which includes pathways that are present widely throughout the plant kingdom. The AIPP list contains pathways that are automatically accepted if they are predicted for any plant species database. However, AIPP pathways are not automatically imported into databases if they are not predicted by the Pathologic program. Summary from MetaCyc: The homeostasis of glycerophospholipids constitutes an indispensable element for buildup, maintenance and component dynamics of cell membranes in all organisms. The many different phospholipid molecular species found in yeast basically vary in their composition of fatty acids esterified to the sn-1 and sn-2 position of a phosphorylated glycerol and a head group which can either be a choline, ethanolamine, L-serine, myo-inositol or the one phospholipid without a head group, i.e. phosphatidate (for example 1-18:1-2-18:1-phosphatidylethanolamine) [PMID 14321173, 22345606]. After the de novo synthesis of phospholipids in the Kennedy pathway (see diacylglycerol and triacylglycerol biosynthesis, phosphatidylcholine biosynthesis I) glycerophospholipids can be degraded (see triacylglycerol degradation) and remodeled (this pathway; see also phospholipid remodeling (phosphatidylethanolamine) and phospholipid remodeling (phosphatidate, yeast)). The latter has been proposed by William E.M. Lands [PMID 14413818] who describes in the eponymous 'Lands cycle' a de-acylation-re-acylation process of phospholipids typically characterized by saturated acyl chains at the sn-1 and unsaturated acyl chains at the sn-2 position [PMID 7871882]. This remodeling process starts with the de-acylation at the sn-2 position of phospholipids catalyzed by phospholipases (e.g. phospholipase A2) generating the corresponding lyso-phospholipids. The resulting lyso-phospholipids represent the substrates for acyl-CoA dependent lyso-phospholipid acyltransferases or phospholipid transacylases which can re-acylate the sn-2 position. Generally, the Lands cycle constitutes an exchange of fatty acids at the sn-2 position which is an substantial factor in the maintenance of the homeostasis of phospholipids [PMID 17010666]. This de- and re-acylation process translates into many physiological functions, for example increasing membrane fluidity through a higher percentage of unsaturated acyl chains, re-esterification of exogenous lyso-phospholipids [PMID 17726007], buffering excess toxic fatty acids [PMID 22090344, 19608739] and maintenance of the intrinsic membrane curvature necessary to preserve membrane integrity [PMID 16339082, 31173]. Phosphatidate (PA) is a central metabolite for the biosynthesis of major phospholipids such as phosphatidylcholine (PC), phosphatidylethanolamine (PE), phosphatidylserine (PS) and phosphatidylinositol (PI) because they are synthesized through the metabolization of PA via the CDP-diacylglycerol pathway (see CDP-diacylglycerol biosynthesis I) [PMID 20332534]. It is not unexpected therefore that many of the lyso-phospholipid acyltransferases accept lyso-phosphatidate, e.g. 1-oleoyl-sn-glycerol 3-phosphate as substrate and re-esterify it to the corresponding phosphatidate molecular species, e.g. bisoleoyl phosphatidate with varying efficiency. Besides the triacylglycerol lipases TGL4p [PMID 16135509, 16267052, 20332534] and TGL5p [PMID 16135509, 20016004] which also demonstrated oleoyl-CoA:lysophosphatidate acyltransferase (LPAT) activity the major LPATs in Saccharomyces cerevisiae are SLC1p [PMID 8408076, 1767529] and LOA1p [PMID 22090344] which have both a dual location at the endoplasmatic reticulum and lipid droplets in the yeast cell. The reverse reaction, i.e. deacylation of phosphatidate by a phospholipase A2 activity as shown for TGL4p is possible but remains to be shown.
